Pathway: Glycan biosynthesis
Organism: Trigonella foenum-graecum (Fenugreek)

Class: Glycan biosynthesis

Member: Protein MANNAN SYNTHESIS-RELATED, gene MSR, UniProt K7R4D4, EC 2.4.1.-
  Location: Golgi apparatus membrane; Single-pass type II membrane protein
  Function: Glycosyltransferase involved in mannan biosynthesis.
  Evidence for the pathway: curator inference
